Pathway figure: Metabolic Reprogramming in Cancer Cells Supporting Enhanced Growth and Proliferation
Paper: Mechanisms of Metabolic Reprogramming in Cancer Cells Supporting Enhanced Growth and Proliferation. Chelsea Schiliro, et al. Cells. 2021 May;10(5):1056. PMC8146072, F5
Candidate Homo sapiens genes, from OCR of the figure and alias matching: KRAS, PTEN, G6PD, TKT, RPE
Candidate Mus musculus genes, from OCR of the figure and alias matching: Kras, Hk, pk, Pten, Tkt, Rpe

Caption: Reprogramming of the pentose phosphate pathway (PPP) in cancer. Upregulation of the PPP is achieved primarily through upregulation of glucose-6-phosphate dehydrogenase (G6PD) by PI3K, mTORC1, KRAS, and NRF2. This shunts glucose into the oxidative branch of the PPP instead of into glycolysis. Inhibitors of G6PD, pTEN, p53, and AMPK are often found mutated in cancer. Upregulation of the nonoxidative branch of the PPP in cancer occurs via NRF2, which increases transketolase (TKT) and transaldolase (TALDO) expression. There is also crosstalk between glycolysis and the PPP via KRAS, which increases hexokinase (HK) expression to upregulate glycolytic intermediates for progression into the PPP. Modulation of the PPP in this manner results in the production of energy and substrates necessary for tumor growth. F6P; fructose 6-phosphate, G3P; glyceraldehyde 3-phosphate, G6P; glucose 6-phosphate, NADPH; nicotinamide adenine dinucleotide phosphate, 6PGD; 6-phosphogluconate dehydrogenase, 6PGL; 6-phosphogluconolactonase, PK; pyruvate kinase, PGI; phosphoglucoisomerase, RPE; ribulose 5-phosphate 3-epimerase, RPI; ribose-5-phosphate isomerase. Figure created with BioRender.com (accessed on 26 March 2021).
